# chromobox protein 3
KEGG ortholog K11586
Symbol: CBX3, HP1G

## Pathways
Polycomb repressive complex (map03083)
Shigellosis (map05131)

## Functional classification
KEGG Orthology (KO) > Brite Hierarchies > Protein families: genetic information processing > Spliceosome
KEGG Orthology (KO) > Brite Hierarchies > Protein families: genetic information processing > Chromosome and associated proteins
Spliceosome > Other splicing related proteins > Spliceosome associated proteins (SAPs) > RNA binding proteins (RBPs)
Chromosome and associated proteins > Eukaryotic type > Histone modification proteins > Polycomb repressive complex (PRC) and associated proteins > Noncanonical PRC1 (PRC1.6)
Chromosome and associated proteins > Eukaryotic type > Heterochromatin formation proteins > HP1 (heterochromatin protein 1)

## Genes in model organisms
Homo sapiens (human): CBX3
Mus musculus (house mouse): 118568054, 118568056, Cbx3, Cbx3-ps5
Drosophila melanogaster (fruit fly): HP1c
Rattus norvegicus (rat): Cbx3l1, Cbx3l2, 134478973, Cbx3
Danio rerio (zebrafish): cbx3b, cbx3a

## References
Canudas S et al. A role for heterochromatin protein 1gamma at human telomeres. Genes Dev 25:1807-19 (2011) doi:10.1101/gad.17325211
